DnaJ homolog subfamily B member 6 (DNAJB6) (DnaJ homolog subfamily B member 6, DNAJB6, UniProt O75190)

Organism: Homo sapiens

Reactions it takes part in
DnaJ homolog subfamily B member 6 (DNAJB6) => Major prion protein (PRNP)

Function
Plays an indispensable role in the organization of KRT8/KRT18 filaments. Acts as an endogenous molecular chaperone for neuronal proteins including huntingtin. Suppresses aggregation and toxicity of polyglutamine-containing, aggregation-prone proteins. Isoform B but not isoform A inhibits huntingtin aggregation. Has a stimulatory effect on the ATPase activity of HSP70 in a dose-dependent and time-dependent manner and hence acts as a co-chaperone of HSP70. Also reduces cellular toxicity and caspase-3 activity.